A drug

## Properties
  Formula: C6414H9917N1711O2016S44
  Exact mass: 144574.3795
  Mol weight: 144663.57
  Type: Peptide Bispecific antibody
  Sequence: (Heavy chain) EVQLVESGGG LVQPGRSLRL SCAASGFTFD DYSMHWVRQA PGKGLEWVSG ISWNSGSKGY ADSVKGRFTI SRDNAKNSLY LQMNSLRAED TALYYCAKYG SGYGKFYHYG LDVWGQGTTV TVSSASTKGP SVFPLAPCSR STSESTAALG CLVKDYFPEP VTVSWNSGAL TSGVHTFPAV LQSSGLYSLS SVVTVPSSSL GTKTYTCNVD HKPSNTKVDK RVESKYGPPC PPCPAPPVAG PSVFLFPPKP KDTLMISRTP EVTCVVVDVS QEDPEVQFNW YVDGVEVHNA KTKPREEQFN STYRVVSVLT VLHQDWLNGK EYKCKVSNKG LPSSIEKTIS KAKGQPREPQ VYTLPPSQEE MTKNQVSLTC LVKGFYPSDI AVEWESNGQP ENNYKTTPPV LDSDGSFFLY SRLTVDKSRW QEGNVFSCSV MHEALHNRFT QKSLSLSPGK (Light chain) DIQMTQSPSS LSASVGDRVT ITCRASQSIS TYLNWYQQKP GKAPKLLIYT ASSLQSGVPS RFSGSGSGTD FTLTISSLQP EDFATYYCQQ SYSTPPITFG QGTRLEIKRT VAAPSVFIFP PSDEQLKSGT ASVVCLLNNF YPREAKVQWK VDNALQSGNS QESVTEQDSK DSTYSLSSTL TLSKADYEKH KVYACEVTHQ GLSSPVTKSF NRGEC (heavy chain) QVQLVESGGG LVKPGGSLRL SCAASGFTFS NYYMSWVRQA PGKGLEWISY ISGRGSTIFY ADSVKGRITI SRDNAKNSLF LQMNSLRAED TAVYFCVKDR GGYSPYWGQG TLVTVSSAST KGPSVFPLAP CSRSTSESTA ALGCLVKDYF PEPVTVSWNS GALTSGVHTF PAVLQSSGLY SLSSVVTVPS SSLGTKTYTC NVDHKPSNTK VDKRVESKYG PPCPPCPAPP VAGPSVFLFP PKPKDTLMIS RTPEVTCVVV DVSQEDPEVQ FNWYVDGVEV HNAKTKPREE QFNSTYRVVS VLTVLHQDWL NGKEYKCKVS NKGLPSSIEK TISKAKGQPR EPQVYTLPPS QEEMTKNQVS LTCLVKGFYP SDIAVEWESN GQPENNYKTT PPVLDSDGSF FLYSRLTVDK SRWQEGNVFS CSVMHEALHN HYTQKSLSLS LGK (light chain) DIQMTQSPSS LSASVGDRVT ITCRASQSIS TYLNWYQQKP GKAPKLLIYT ASSLQSGVPS RFSGSGSGTD FTLTISSLQP EDFATYYCQQ SYSTPPITFG QGTRLEIKRT VAAPSVFIFP PSDEQLKSGT ASVVCLLNNF YPREAKVQWK VDNALQSGNS QESVTEQDSK DSTYSLSSTL TLSKADYEKH KVYACEVTHQ GLSSPVTKSF NRGEC (Disulfide bridge: H22-H96, H138-L215, H151-H207, H230-h223, H233-h226, H264-H324, H370-H428, h22-h96, h131-l215, h144-h200, h257-h317, h363-h421, L23-L88, L135-L195, l23-l88, l135-l195)

## Efficacy
  Antineoplastic

## Targets
  CD3E
  MUC16 (CA125)

## Pathways of the targets
  T cell receptor signaling pathway (hsa04660)

This drug is Ubamatamab (USAN).
KEGG drug D12007

## Classification
  Target-based classification of drugs > Cell surface molecules and ligands > Other cell surface molecules > CD molecules > CD3E
  Target-based classification of drugs > Cell surface molecules and ligands > Other cell surface molecules > Other > MUC16 (CA125)

## Comment
  Treatment of ovarian cancer

## Cross-references
  CAS: 2305629-50-7
  PubChem: 497620420
